Urea degradation in Saccharopolyspora erythraea (strain ATCC 11635 / DSM 40517 / JCM 4748 / NBRC 13426 / NCIMB 8594 / NRRL 2338)

Class: Nitrogen metabolism

Sub-pathway: CO(2) and NH(3) from urea (urease route)
Step 1 of 1: Urease subunit gamma, gene ureA (SACE_0634), UniProt A4F7F5, EC 3.5.1.5
  urea + 2 H2O + H(+) = hydrogencarbonate + 2 NH4(+) [RHEA:20557]
  Location: Cytoplasm
  Evidence for the pathway: by sequence model
Step 1 of 1: Urease subunit beta, gene ureB (SACE_0635), UniProt A4F7F6, EC 3.5.1.5
  urea + 2 H2O + H(+) = hydrogencarbonate + 2 NH4(+) [RHEA:20557]
  Location: Cytoplasm
  Evidence for the pathway: by sequence model
